Participants:
- 3-O-{N-acetyl-beta-D-glucosaminyl-(1->3)-beta-D-galactosyl-(1->3)-N-acetyl-alpha-D-galactosaminyl}-L-threonyl-[protein]: GENERIC:17369; reactive part O(3)-{N-acetyl-beta-D-glucosaminyl-(1->3)-beta-D-galactosyl-(1->3)-N-acetyl-alpha-D-galactosaminyl}-L-threonine residue (CHEBI:176492)
- 3'-phosphoadenylyl sulfate [3'-phosphonato-5'-adenylyl sulfate(4−)]: CHEBI:58339; formula C10H11N5O13P2S, charge -4; SMILES Nc1ncnc2c1ncn2[C@@H]1O[C@H](COP(=O)([O-])OS(=O)(=O)[O-])[C@@H](OP(=O)([O-])[O-])[C@H]1O
- 3-O-{6-O-sulfo-N-acetyl-beta-D-glucosaminyl-(1->3)-beta-D-galactosyl-(1->3)-N-acetyl-alpha-D-galactosaminyl}-L-threonyl-[protein]: GENERIC:17368; reactive part O(3)-{6-O-sulfo-N-acetyl-beta-D-glucosaminyl-(1->3)-beta-D-galactosyl-(1->3)-N-acetyl-alpha-D-galactosaminyl}-L-threonine residue (CHEBI:176489)
- adenosine 3',5'-bisphosphate [adenosine 3',5'-bismonophosphate(4−)]: CHEBI:58343; formula C10H11N5O10P2, charge -4; SMILES Nc1ncnc2c1ncn2[C@@H]1O[C@H](COP(=O)([O-])[O-])[C@@H](OP(=O)([O-])[O-])[C@H]1O
- H(+) [hydron]: CHEBI:15378; formula H, charge 1; SMILES [H+]
Reaction SMILES (left to right): *N[C@H](C(*)=O)[C@@H](C)O[C@H]1O[C@H](CO)[C@H](O)[C@H](O[C@@H]2O[C@H](CO)[C@H](O)[C@H](O[C@@H]3O[C@H](CO)[C@@H](O)[C@H](O)[C@H]3NC(C)=O)[C@H]2O)[C@H]1NC(C)=O.NC1=NC=NC2=C1N=CN2[C@@H]1O[C@H](COP(=O)([O-])OS(=O)(=O)[O-])[C@@H](OP(=O)([O-])[O-])[C@H]1O>>*N[C@H](C(*)=O)[C@@H](C)O[C@H]1O[C@H](CO)[C@H](O)[C@H](O[C@@H]2O[C@H](CO)[C@H](O)[C@H](O[C@@H]3O[C@H](COS(=O)(=O)[O-])[C@@H](O)[C@H](O)[C@H]3NC(C)=O)[C@H]2O)[C@H]1NC(C)=O.NC1=NC=NC2=C1N=CN2[C@@H]1O[C@H](COP(=O)([O-])[O-])[C@@H](OP(=O)([O-])[O-])[C@H]1O.[H+]
Status: approved, chemically balanced.

Enzymes curated in Swiss-Prot (4 proteins, 2 organisms):
- Homo sapiens (Human): CHST4, Carbohydrate sulfotransferase 4 (Q8NCG5; physiological direction left-to-right; experimental; PMID:11439191); CHST2, Carbohydrate sulfotransferase 2 (Q9Y4C5; physiological direction left-to-right; by similarity)
- Mus musculus (Mouse): Chst2, Carbohydrate sulfotransferase 2 (Q80WV3; physiological direction left-to-right; experimental; PMID:16227985); Chst4, Carbohydrate sulfotransferase 4 (Q9R1I1; physiological direction left-to-right; experimental; PMID:16227985)

Literature: PMID:16227985, PMID:11439191

These participants make up RHEA:67856: 3-O-{N-acetyl-beta-D-glucosaminyl-(1->3)-beta-D-galactosyl-(1->3)-N-acetyl-alpha-D-galactosaminyl}-L-threonyl-[protein] + 3'-phosphoadenylyl sulfate = 3-O-{6-O-sulfo-N-acetyl-beta-D-glucosaminyl-(1->3)-beta-D-galactosyl-(1->3)-N-acetyl-alpha-D-galactosaminyl}-L-threonyl-[protein] + adenosine 3',5'-bisphosphate + H(+)
